Organism: Blochmanniella pennsylvanica (strain BPEN)

Sub-pathway: dUMP from dCTP (dUTP route)
Step 2 of 2: Deoxyuridine 5'-triphosphate nucleotidohydrolase, gene dut (BPEN_638), UniProt Q491W8, EC 3.6.1.23
  dUTP + H2O = dUMP + diphosphate + H(+) [RHEA:10248]
  Cofactors: Mg(2+)
  Evidence for the pathway: by sequence model

Pathway: dUMP biosynthesis (pyrimidine metabolism) in Blochmanniella pennsylvanica (strain BPEN).
